Organism: Xanthomonas citri pv. citri (strain 306)

Member: Phosphomethylpyrimidine synthase, gene thiC (XAC3447), UniProt Q8PH13, EC 4.1.99.17
  5-amino-1-(5-phospho-beta-D-ribosyl)imidazole + S-adenosyl-L-methionine = 4-amino-2-methyl-5-(phosphooxymethyl)pyrimidine + CO + 5'-deoxyadenosine + formate + L-methionine + 3 H(+) [RHEA:24840]
  Cofactors: [4Fe-4S] cluster
  Evidence for the pathway: by sequence model
Member: Thiazole synthase, gene thiG (XAC3302), UniProt Q8PHF5, EC 2.8.1.10
  [ThiS sulfur-carrier protein]-C-terminal-Gly-aminoethanethioate + 2-iminoacetate + 1-deoxy-D-xylulose 5-phosphate = [ThiS sulfur-carrier protein]-C-terminal Gly-Gly + 2-[(2R,5Z)-2-carboxy-4-methylthiazol-5(2H)-ylidene]ethyl phosphate + 2 H2O + H(+) [RHEA:26297]
  Location: Cytoplasm
  Evidence for the pathway: by sequence model

Sub-pathway: thiamine phosphate from 4-amino-2-methyl-5-diphosphomethylpyrimidine and 4-methyl-5-(2-phosphoethyl)-thiazole
Step 1 of 1: Thiamine-phosphate synthase, gene thiE (XAC3415), UniProt Q8PH45, EC 2.5.1.3
  2-[(2R,5Z)-2-carboxy-4-methylthiazol-5(2H)-ylidene]ethyl phosphate + 4-amino-2-methyl-5-(diphosphooxymethyl)pyrimidine + 2 H(+) = thiamine phosphate + CO2 + diphosphate [RHEA:47844]
  2-(2-carboxy-4-methylthiazol-5-yl)ethyl phosphate + 4-amino-2-methyl-5-(diphosphooxymethyl)pyrimidine + 2 H(+) = thiamine phosphate + CO2 + diphosphate [RHEA:47848]
  4-methyl-5-(2-phosphooxyethyl)-thiazole + 4-amino-2-methyl-5-(diphosphooxymethyl)pyrimidine + H(+) = thiamine phosphate + diphosphate [RHEA:22328]
  Cofactors: Mg(2+)
  Evidence for the pathway: by sequence model

Pathway: thiamine diphosphate biosynthesis (cofactor biosynthesis) in Xanthomonas citri pv. citri (strain 306).
